Triglucosyl-1,2 dipalmitoylglycerol (cpd15707) in ModelSEED biochemistry

formula C53H98O20, charge 0, mass 1054.0

Formed in:
- UDP-glucose + Diglucosyl-1,2 dipalmitoylglycerol <=> UDP + H+ + Triglucosyl-1,2 dipalmitoylglycerol (rxn10244)
Consumed in:
- 0.01816 phosphatidylethanolamine ditetradecanoyl + 0.07327 phosphatidylethanolamine dihexadecanoyl + 0.02483 phosphatidylethanolamine dioctadecanoyl + 0.005699 Phosphatidylglycerol ditetradecanoyl + 0.02308 Phosphatidylglycerol dihexadecanoyl + 0.007846 Phosphatidylglycerol dioctadecanoyl + 0.05369 Diisoheptadecanoylphosphatidylethanolamine + 0.1262 Dianteisoheptadecanoylphosphatidylethanolamine + 0.008684 Diisotetradecanoylphosphatidylethanolamine + 0.1459 Diisopentadecanoylphosphatidylethanolamine + 0.2473 Dianteisopentadecanoylphosphatidylethanolamine + 0.0341 Diisohexadecanoylphosphatidylethanolamine + 0.008709 Triglucosyl-1,2 dipalmitoylglycerol + 0.002095 Triglucosyl-1,2 dimyristoylglycerol + 0.003029 Triglucosyl-1,2 distearoylglycerol + 0.006468 Triglucosyl-1,2 diisoheptadecanoylglycerol + 0.0152 Triglucosyl-1,2 dianteisoheptadecanoylglycerol + 0.001002 Triglucosyl-1,2 diisotetradecanoylglycerol + 0.0171 Triglucosyl-1,2 diisopentadecanoylglycerol + 0.02897 Triglucosyl-1,2 dianteisopentadecanoylglycerol + 0.004053 Triglucosyl-1,2 diisohexadecanoylglycerol + 0.01694 Diisoheptadecanoylphosphatidylglycerol + 0.03982 Dianteisoheptadecanoylphosphatidylglycerol + 0.002726 Diisotetradecanoylphosphatidylglycerol + 0.04589 Diisopentadecanoylphosphatidylglycerol + 0.07776 Dianteisopentadecanoylphosphatidylglycerol + 0.01074 Diisohexadecanoylphosphatidylglycerol + 0.01447 Diglucosyl-1,2 dipalmitoylglycerol + 0.003517 Diglucosyl-1,2 dimyristoylglycerol + 0.004989 Diglucosyl-1,2 distearoylglycerol + 0.0107 Diglucosyl-1,2 diisoheptadecanoylglycerol + 0.02515 Diglucosyl-1,2 dianteisoheptadecanoylglycerol + 0.001682 Diglucosyl-1,2 diisotetradecanoylglycerol + 0.02855 Diglucosyl-1,2 diisopentadecanoylglycerol + 0.04838 Diglucosyl-1,2 dianteisopentadecanoylglycerol + 0.006735 Diglucosyl-1,2 diisohexadecanoylglycerol + 0.01119 Monoglucosyl-1,2 dipalmitoylglycerol + 0.00276 Monoglucosyl-1,2 dimyristoylglycerol + 0.003807 Monoglucosyl-1,2 distearoylglycerol + 0.008216 Monoglucosyl-1,2 diisoheptadecanoylglycerol + 0.01931 Monoglucosyl-1,2 dianteisoheptadecanoylglycerol + 0.00132 Monoglucosyl-1,2 diisotetradecanoylglycerol + 0.02224 Monoglucosyl-1,2 diisopentadecanoylglycerol + 0.03768 Monoglucosyl-1,2 dianteisopentadecanoylglycerol + 0.005208 Monoglucosyl-1,2 diisohexadecanoylglycerol + 0.002845 Palmitoyllysylphophatidylglycerol + 0.0006934 Myristoyllysylphophatidylglycerol + 0.0009777 Stearoyllysylphophatidylglycerol + 0.0021 Isoheptadecanoyllysylphophatidylglycerol + 0.004935 Anteisoheptadecanoyllysylphophatidylglycerol + 0.0003316 Isotetradecanoyllysylphophatidylglycerol + 0.005621 Isopentadecanoyllysylphophatidylglycerol + 0.009523 Anteisopentadecanoyllysylphophatidylglycerol + 0.001324 Isohexadecanoyllysylphophatidylglycerol + 0.0005977 Palmitoylcardiolipin (B. subtilis) + 0.0001484 Myristoylcardiolipin (B. subtilis) + 0.0002022 Stearoylcardiolipin (B. subtilis) + 0.0004375 Isoheptadecanoylcardiolipin (B. subtilis) + 0.001028 Anteisoheptadecanoylcardiolipin (B. subtilis) + 0.001192 Isopentadecanoylcardiolipin (B. subtilis) + 0.002019 Anteisopentadecanoylcardiolipin (B. subtilis) + 0.0002781 Isohexadecanoylcardiolipin (B. subtilis) <=> Lipid composition of B. subtilis (rxn10201)
- 0.0115188 Phosphatidylglycerol ditetradecanoyl + 0.0466491 Phosphatidylglycerol dihexadecanoyl + 0.0158583 Phosphatidylglycerol dioctadecanoyl + 0.0176025 Triglucosyl-1,2 dipalmitoylglycerol + 0.00423439 Triglucosyl-1,2 dimyristoylglycerol + 0.00612218 Triglucosyl-1,2 distearoylglycerol + 0.0130731 Triglucosyl-1,2 diisoheptadecanoylglycerol + 0.0307221 Triglucosyl-1,2 dianteisoheptadecanoylglycerol + 0.00202523 Triglucosyl-1,2 diisotetradecanoylglycerol + 0.0345623 Triglucosyl-1,2 diisopentadecanoylglycerol + 0.0585539 Triglucosyl-1,2 dianteisopentadecanoylglycerol + 0.00819188 Triglucosyl-1,2 diisohexadecanoylglycerol + 0.0342389 Diisoheptadecanoylphosphatidylglycerol + 0.0804838 Dianteisoheptadecanoylphosphatidylglycerol + 0.00550976 Diisotetradecanoylphosphatidylglycerol + 0.0927524 Diisopentadecanoylphosphatidylglycerol + 0.157168 Dianteisopentadecanoylphosphatidylglycerol + 0.0217076 Diisohexadecanoylphosphatidylglycerol + 0.0292466 Diglucosyl-1,2 dipalmitoylglycerol + 0.00710852 Diglucosyl-1,2 dimyristoylglycerol + 0.0100837 Diglucosyl-1,2 distearoylglycerol + 0.0216267 Diglucosyl-1,2 diisoheptadecanoylglycerol + 0.0508329 Diglucosyl-1,2 dianteisoheptadecanoylglycerol + 0.00339964 Diglucosyl-1,2 diisotetradecanoylglycerol + 0.057705 Diglucosyl-1,2 diisopentadecanoylglycerol + 0.0977851 Diglucosyl-1,2 dianteisopentadecanoylglycerol + 0.0136127 Diglucosyl-1,2 diisohexadecanoylglycerol + 0.0226171 Monoglucosyl-1,2 dipalmitoylglycerol + 0.00557848 Monoglucosyl-1,2 dimyristoylglycerol + 0.00769467 Monoglucosyl-1,2 distearoylglycerol + 0.0166061 Monoglucosyl-1,2 diisoheptadecanoylglycerol + 0.0390292 Monoglucosyl-1,2 dianteisoheptadecanoylglycerol + 0.00266797 Monoglucosyl-1,2 diisotetradecanoylglycerol + 0.0449513 Monoglucosyl-1,2 diisopentadecanoylglycerol + 0.0761584 Monoglucosyl-1,2 dianteisopentadecanoylglycerol + 0.0105264 Monoglucosyl-1,2 diisohexadecanoylglycerol + 0.00575028 Palmitoyllysylphophatidylglycerol + 0.00140149 Myristoyllysylphophatidylglycerol + 0.00197612 Stearoyllysylphophatidylglycerol + 0.0042445 Isoheptadecanoyllysylphophatidylglycerol + 0.00997457 Anteisoheptadecanoyllysylphophatidylglycerol + 0.000670226 Isotetradecanoyllysylphophatidylglycerol + 0.0113611 Isopentadecanoyllysylphophatidylglycerol + 0.0192478 Anteisopentadecanoyllysylphophatidylglycerol + 0.00267606 Isohexadecanoyllysylphophatidylglycerol + 0.00120806 Palmitoylcardiolipin (B. subtilis) + 0.000299945 Myristoylcardiolipin (B. subtilis) + 0.000408685 Stearoylcardiolipin (B. subtilis) + 0.00088427 Isoheptadecanoylcardiolipin (B. subtilis) + 0.00207778 Anteisoheptadecanoylcardiolipin (B. subtilis) + 0.00240926 Isopentadecanoylcardiolipin (B. subtilis) + 0.00408078 Anteisopentadecanoylcardiolipin (B. subtilis) + 0.000562093 Isohexadecanoylcardiolipin (B. subtilis) <=> Lipid composition of B. subtilis (rxn13568)